MNXR202550: reaction in the MetaNetX namespace

Reaction: 3-methylcyclohexanone + H(+) + NH4(+) + NADPH = (1S)-3-methyl-cyclohexylamine + NADP(+) + H2O
Mass and charge balanced.
Compounds:
- 3-methylcyclohexanone (MNXM115351; chebi:195391), C7H12O, charge 0, SMILES CC1CCCC(=O)C1
- H(+) (MNXM1; mnx:PROTON), H, charge 1, SMILES [H+]
- NH4(+) (MNXM729302; chebi:28938), H4N, charge 1, SMILES [H][N+]([H])([H])[H]
- NADPH (MNXM738702; chebi:57783), C21H26N7O17P3, charge -4, SMILES NC(=O)C1=CN([C@@H]2O[C@H](COP(=O)([O-])OP(=O)([O-])OC[C@H]3O[C@@H](N4C=NC5=C4N=CN=C5N)[C@H](OP(=O)([O-])[O-])[C@@H]3O)[C@@H](O)[C@H]2O)C=CC1
- (1S)-3-methyl-cyclohexylamine (MNXM1379523; chebi:195388), C7H16N, charge 1, SMILES CC1CCC[C@H]([NH3+])C1
- NADP(+) (MNXM5; chebi:58349), C21H25N7O17P3, charge -3, SMILES NC(=O)C1=CC=C[N+]([C@@H]2O[C@H](COP(=O)([O-])OP(=O)([O-])OC[C@H]3O[C@@H](N4C=NC5=C4N=CN=C5N)[C@H](OP(=O)([O-])[O-])[C@@H]3O)[C@@H](O)[C@H]2O)=C1
- H2O (WATER; mnx:WATER), H2O, charge 0, SMILES [H]O[H]

The same reaction in each source database:
- Rhea 76915: (1S)-3-methyl-cyclohexylamine + NADP(+) + H2O = 3-methylcyclohexanone + NH4(+) + NADPH + H(+)
